Protein lipoylation via endogenous pathway in Salmonella typhi

Class: Protein modification

Sub-pathway: protein N(6)-(lipoyl)lysine from octanoyl-[acyl-carrier-protein]
Step 1 of 2: Octanoyltransferase, gene lipB (STY0686), UniProt Q8Z8I2, EC 2.3.1.181
  octanoyl-[ACP] + L-lysyl-[protein] = N(6)-octanoyl-L-lysyl-[protein] + holo-[ACP] + H(+) [RHEA:17665]
  Location: Cytoplasm
  Function: Catalyzes the transfer of endogenously produced octanoic acid from octanoyl-acyl-carrier-protein onto the lipoyl domains of lipoate-dependent enzymes. Lipoyl-ACP can also act as a substrate although octanoyl-ACP is likely to be the physiological substrate.
  Evidence for the pathway: by sequence model
Step 2 of 2: Lipoyl synthase, gene lipA (STY0683), UniProt Q8Z8I3, EC 2.8.1.8
  [[Fe-S] cluster scaffold protein carrying a second [4Fe-4S](2+) cluster] + N(6)-octanoyl-L-lysyl-[protein] + 2 oxidized [2Fe-2S]-[ferredoxin] + 2 S-adenosyl-L-methionine + 4 H(+) = [[Fe-S] cluster scaffold protein] + N(6)-[(R)-dihydrolipoyl]-L-lysyl-[protein] + 4 Fe(3+) + 2 hydrogen sulfide + 2 5'-deoxyadenosine + 2 L-methionine + 2 reduced [2Fe-2S]-[ferredoxin] [RHEA:16585]
  Cofactors: [4Fe-4S] cluster
  Location: Cytoplasm
  Function: Catalyzes the radical-mediated insertion of two sulfur atoms into the C-6 and C-8 positions of the octanoyl moiety bound to the lipoyl domains of lipoate-dependent enzymes, thereby converting the octanoylated domains into lipoylated derivatives.
  Evidence for the pathway: by sequence model
